HSD3B2 (Homo sapiens): relations recorded in Recon X
These relations were computed from reaction records, so a cited paper may support only one of the underlying steps.

HSD3B2 catalyses a step that follows the step catalysed by BAAT [PMID 1401999, 10599696, 11067870, 11454857, 12679481]; CYP17A1 [PMID 1944309, 2243100, 2770297, 7578007, 7893148, 9536209 and 7 more]; CYP7A1 [PMID 1401999, 10599696, 11067870, 11454857]; HSD17B7 [PMID 11384872, 14643063]; SRD5A1 [PMID 2339109, 10487690, 11134149]; SRD5A2 [PMID 2339109, 10487690, 11134149]; STS [PMID 1606923, 2668275, 2770297, 6957717, 10049998, 10487690 and 5 more].
HSD3B2 catalyses a step that precedes the step catalysed by AKR1C4 [PMID 7650035, 11384872, 14643063]; BAAT [PMID 1401999, 10599696, 11067870, 11454857, 12679481]; CYP17A1 [PMID 1714904, 1944309, 2243100, 2770297, 2843762, 7578007 and 14 more]; CYP21A2 [PMID 1496017, 1864962, 1944309, 2243100, 2770297, 3038528 and 11 more]; CYP8B1 [PMID 1401999, 10599696, 11067870, 11454857]; HSD17B2 [PMID 8099587, 12832414]; HSD17B3 [PMID 2197970, 2243100, 2770297, 8075637, 8547185, 9536209 and 3 more]; SRD5A1 [PMID 1363812, 1741954, 1944309, 2339109, 2770297, 12205101 and 2 more]; SRD5A2 [PMID 1363812, 1741954, 1944309, 2770297, 12205101, 12832414 and 1 more]; STS [PMID 10487690, 11134149, 11886493]; UGT2B28 [PMID 10487690, 11134149, 11300766].
HSD3B2 controls consumption of 16alpha-hydroxydehydroepiandrosterone [PMID 11384872, 14643063]; 17alpha-hydroxypregnenolone [PMID 1944309, 2243100, 2770297, 12205101, 12832414]; 17beta-hydroxy-5alpha-androstan-3-one [PMID 10487690, 11134149]; 20-hydroxycholesterol [PMID 1401999, 10599696, 11067870, 11454857]; 7alpha-hydroxycholest-4-en-3-one [PMID 1401999, 10599696, 11067870, 11454857]; androst-5-ene-3beta,17beta-diol [PMID 10487690, 11134149]; dehydroepiandrosterone [PMID 2243100, 2770297, 9536209, 12832414]; pregnenolone [PMID 1944309, 2243100, 2770297, 12832414, 16023337].
HSD3B2 controls production of 17alpha-hydroxyprogesterone [PMID 2243100, 12205101]; 17beta-hydroxy-5alpha-androstan-3-one [PMID 10487690, 11134149]; 20-hydroxycholesterol [PMID 1401999, 10599696, 11067870, 11454857]; 5alpha-androstane-3,17-dione [PMID 11384872, 14643063]; 7alpha-hydroxycholest-4-en-3-one [PMID 1401999, 10599696, 11067870, 11454857]; androst-4-ene-3,17-dione [PMID 2243100, 2770297, 9536209, 12832414]; androst-5-ene-3beta,17beta-diol [PMID 10487690, 11134149]; progesterone [PMID 1944309, 2243100, 2770297, 12832414, 16023337].